Pathway figure: Ethylene Signaling Facilitates Plant Adaption to Physical Barriers
Paper: Ethylene Signaling Facilitates Plant Adaption to Physical Barriers. Simu Liu, et al. Front Plant Sci. 2021;12:697988. PMC8358396, F1
Candidate Homo sapiens genes, from OCR of the figure and alias matching: NPR1, COP1

Caption: Ethylene signaling regulates the growth and development of plants encountering physical barriers. (A) The linear model of the ethylene signaling pathway in Arabidopsis. Ethylene signaling involves ethylene receptors [ethylene response 1 (ETR1), ethylene response sensor 1 (ERS1), ETR2, ethylene insensitive 4 (EIN4), and ERS2], the negative regulator [constitutive triple response 1 (CTR1)], the central mediator (EIN2), and the master transcription factors [EIN3/EIN3-like 1 (EIL1)]. The linear ethylene signaling pathway is conserved between rice and Arabidopsis (). (B) Ethylene facilitates Arabidopsis adaption to soil barriers. Ethylene regulates apical hook development by two different pathways. On the one hand, ethylene reinforces asymmetric auxin distribution within the apical hypocotyl by inducing the expression of AUX1 and PINs, and by repressing the expression of WDL4 that influences PIN protein trafficking (; ; ). On the other hand, ethylene regulates differential growth of apical hypocotyl through EIN3/EIL1 transcriptional regulation of HLS1 expression (). Other endogenous phytohormones including gibberellic acid, jasmonic acid, and salicylic acid and light signal also modulate ethylene-regulated apical hook development by influencing the EIN3/EIL1-HLS1 module (; ; ; ). Ethylene inhibits hypocotyl elongation by activation of ERF1 pathway, upregulation of WDL5 expression, and downregulation of PGX3 expression via EIN3-dependent signaling pathway (; ; ). Ethylene inhibits root elongation by induction of auxin biosynthesis through upregulating WEI8/TAA1 and ASA1 expression in EIN3- and ARR1-dependent and ERF1-dependent manner, respectively (, ; ; ). (C) Ethylene facilitates rice adaption to soil barriers. In monocot rice seedlings, ethylene promotes both coleoptile and mesocotyl elongation by repression of GY1 expression via OsEIL2-dependent signaling pathway (). Ethylene inhibits root growth by promoting auxin biosynthesis through inducing OsYUC8 expression in an OsEIL1-dependent manner (). (D) Ethylene signaling is required for the parasitic plant to invade the host plant. In the parasitic plant Phtheirospermum japonicum, the PjETR1 and PjEIN2, homologs of Arabidopsis ETR1 and EIN2, are required for intrusive cell development in response to ethylene produced by the host plants ().
